Organism: Salmonella paratyphi B (strain ATCC BAA-1250 / SPB7)

Sub-pathway: D-glycerate from galactarate
Step 2 of 3: 5-keto-4-deoxy-D-glucarate aldolase, gene garL (SPAB_04055), UniProt A9N6Z0, EC 4.1.2.20
  5-dehydro-4-deoxy-D-glucarate = 2-hydroxy-3-oxopropanoate + pyruvate [RHEA:27726]
  2-dehydro-3-deoxy-D-glucarate = 2-hydroxy-3-oxopropanoate + pyruvate [RHEA:10268]
  Cofactors: Mg(2+)
  Function: Catalyzes the reversible retro-aldol cleavage of both 5-keto-4-deoxy-D-glucarate and 2-keto-3-deoxy-D-glucarate to pyruvate and tartronic semialdehyde.
  Evidence for the pathway: by sequence model

Pathway: galactarate degradation (carbohydrate acid metabolism) in Salmonella paratyphi B (strain ATCC BAA-1250 / SPB7).
